Toll-like receptor signalling pathway shows similarities, but also differences between LPS and LPS + IFNG
RNA-Seq transcriptomic profiling of primary murine microglia treated with LPS or LPS + IFNγ. Marta Pulido-Salgado, et al. Sci Rep. 2018;8:16096. PMC6208373, F7

Toll-like receptor signalling pathway shows similarities, but also differences between LPS and LPS + IFNγ. (A) Genes involved in Toll-like receptor signalling affected by LPS (left side of the square) or LPS + IFNγ (right side of the square) compared to control. (B) This graph shows the genes within the pathway that are significantly altered when comparing LPS + IFNγ to LPS. Red indicates upregulation; green downregulation. Data on KEGG graph– were rendered using Pathview.

Possible Homo sapiens genes, matched automatically to the figure's text: PIGA, 100187907, FADD, TAB2, IRAK1, CTSK, IRF3, TRAF3, TLR1, TLR2, RAC1, TNF, TOLLIP, IL6, TIRAP, CD14, TOE1, PDC, IRF7, TRAF6, MIP
